Possible Homo sapiens genes, matched automatically to the figure's text: MMP3, MCL1, PLA2G4A, PPARA, PPARG, KDR, TNF, PTGS2, IGF1R, PYGL, HMGCR, PYGM, CFTR, SIRT1, CDK6, CDK2, AKT1
Possible Mus musculus genes, matched automatically to the figure's text: Mmp3, Mcl1, Pla2g4a, ap, Apk, Ppara, Pparg, Kdr, Tnf, Ptgs2, Igf1r, Pygl, Hmgcr, Pygm, Cftr, Sirt1, Cdk6, Cdk2, Akt1

Caption: Active ingredient-target-pathway network. A triangle represents a signaling pathway, a hexagon represents a target, and a diamond represents an active ingredient. A node with a larger size indicates having more connected compounds or targets or pathways.
Paper: Network Pharmacology-Based Investigation of the Mechanism of Action of Plantaginis Herba in Hyperuricemia Treatment. Rong Tang, et al. Evid Based Complement Alternat Med. 2021;2021:5595384. PMC8052156, F6
Pathway figure: Active ingredient-target-pathway network
